8 reactions in ModelSEED biochemistry, ordered through shared intermediates.

1. rxn25059 | indoleamine 2,3-dioxygenase | O2 + L-Tryptophan => N-Formyl-L-kynurenine | EC 1.13.11.11, 1.13.11.52
2. rxn19202 | formylkynureninase | H2O + N-Formyl-L-kynurenine <=> Formate + H+ + Kynurenine | EC 3.5.1.9
3. rxn19994 | L-kynurenine-3-hydroxylase | NADPH + O2 + H+ + Kynurenine => H2O + NADP + 3-Hydroxykynurenine | EC 1.14.13.9
4. rxn46585 | unnamed reaction | 3-Hydroxykynurenine <=> 3-hydroxy-D-kynurenine | dG'0 0.0 +/- 0.0 kcal/mol (eQuilibrator)
5. rxn47929 | unnamed reaction | S-Adenosyl-L-methionine + 3-hydroxy-D-kynurenine => S-Adenosyl-homocysteine + H+ + 3-hydroxy-4-methyl-D-kynurenine | EC 2.1.1.M8
6. rxn45725 | unnamed reaction | H2O + 3-hydroxy-4-methyl-D-kynurenine => L-Alanine + H+ + 3-Hydroxy-4-methylanthranilate | dG'0 -13.9 +/- 0.6 kcal/mol (eQuilibrator)
7. rxn13171 | Kynurenine 3-monooxygenase | NADPH + O2 + H+ + L-Kynurenine => H2O + NADP + 3-Hydroxykynurenine | EC 1.14.13.9
8. rxn41825 | unnamed reaction | H2O + N-Formyl-L-kynurenine => Formate + H+ + L-Kynurenine | EC 3.5.1.9

The MetaCyc pathway above is 3-hydroxy-4-methyl-anthranilate biosynthesis I.
Classes: 3-hydroxy-4-methyl-anthranilate biosynthesis; Secondary Metabolite Biosynthesis